Relations of Homo sapiens LINC00479 in Comparative Toxicogenomics Database, through Pathway Commons

LINC00479 is affected by Resveratrol [PMID 23557933]; aflatoxin B1 [PMID 27153756]; atrazine [PMID 22378314]; benzo[a]pyrene [PMID 27901495]; benzo[e]pyrene [PMID 30157460]; dinophysistoxin 1 [PMID 28939011]; methapyrilene [PMID 30157460]; triclosan [PMID 30510588]; tris(2-butoxyethyl) phosphate [PMID 29024780]; valproic acid [PMID 25979313].